Hexose transporter HXT11 (HXT11, YOL156W, UniProt P54862); also called Low-affinity glucose transporter LGT3

Organism: Saccharomyces cerevisiae S288C
Location: Membrane; Multi-pass membrane protein
General function: Involved in transmembrane transporter activity
Specific function: Probable glucose transporter

Metabolites:
D-Galactose; D-Glucose; D-Fructose; hydron; D-Mannose

Gene Ontology:
Component: cell part; membrane; membrane part; intrinsic to membrane; integral to membrane
Function: transporter activity; transmembrane transporter activity; substrate-specific transmembrane transporter activity
Process: transmembrane transport; establishment of localization; transport

References:
PMID 8810044, PMID 9169874, PMID 16847258